EC 2.4.1.290: N,N'-diacetylbacillosaminyl-diphospho-undecaprenol alpha-1,3-N-acetylgalactosaminyltransferase

Class: Transferases (EC 2.-.-.-) > Glycosyltransferases (EC 2.4.-.-) > Hexosyltransferases (EC 2.4.1.-)
Reaction catalysed:
- N,N'-diacetyl-alpha-D-bacillosaminyl-tri-trans,hepta-cis-undecaprenyl diphosphate + UDP-N-acetyl-alpha-D-galactosamine = N-acetyl-alpha-D-galactosaminyl-(1->3)-N,N'-diacetyl-alpha-D-bacillosaminyl-tri-trans,hepta-cis-undecaprenyl diphosphate + UDP + H(+)
Rhea reactions: N,N'-diacetyl-alpha-D-bacillosaminyl-tri-trans,hepta-cis-undecaprenyl diphosphate + UDP-N-acetyl-alpha-D-galactosamine = N-acetyl-alpha-D-galactosaminyl-(1->3)-N,N'-diacetyl-alpha-D-bacillosaminyl-tri-trans,hepta-cis-undecaprenyl diphosphate + UDP + H(+) (RHEA:34511)
Comments:
- Isolated from Campylobacter jejuni.
- Part of a bacterial N-linked glycosylation pathway.
Pathways recorded on its proteins:
- Protein modification; protein glycosylation (1)

Swiss-Prot proteins (1 in 1 organisms):
- Campylobacter jejuni subsp. jejuni serotype O:2 (strain ATCC 700819 / NCTC 11168): pglA (Q0P9C9)
